Ligand: TSLP
Organism: Homo sapiens
Protein name: Thymic stromal lymphopoietin

Receptors in cell-cell communication lists:
1. IL7R (Interleukin-7 receptor subunit alpha): listed by Baccin 2019 (via LIANA), CellCall (via LIANA), CellTalkDB, ConnectomeDB2025, EMBRACE (via LIANA), Guide to Pharmacology (via LIANA), LRdb, NicheNet v1, NicheNet v2, OmniPath ligrecextra, Qiao 2014, Ramilowski 2015, connectomeDB2020, iTALK; secreted ligand; literature supported; stimulation; PMID 11418668, 28368013, 10881176, 10974032
2. CRLF2 (Cytokine receptor-like factor 2): listed by CellCall (via LIANA), ConnectomeDB2025, Guide to Pharmacology (via LIANA), Kirouac 2010 (via LIANA), NicheNet v1, NicheNet v2, OmniPath ligrecextra, Qiao 2014, connectomeDB2020; secreted ligand; stimulation; PMID 26198769, 22915648, 28368013, 10570284, 29145629, 11418668, 23331499, 10881176, 10974032, 18988627
3. CRLF2+IL7R: listed by CellChatDB (via LIANA), Cellinker (via LIANA), ICELLNET (via LIANA), LIANA consensus, OmniPath ligrecextra; PMID 11418668
4. CRLF2+IL7R+TSLP: listed by CellPhoneDB (via LIANA), LIANA consensus, OmniPath ligrecextra
5. IL7R+CRLF2: listed by CellChatDB v2, CellPhoneDB v5, ICELLNET v2; IL2 signalling; secreted signaling; KEGG: hsa04060; ligand-receptor; Cytokine: type 1; PMID 11418668
6. PRNP (Alternative prion protein): listed by NicheNet v1; predicted